Ardeparin Action Pathway (new) (SMP0126657, PW128260)

Organism: Homo sapiens
Category: Metabolite Pathway / Drug Action

Proteins:
Antithrombin-III (SERPINC1, P01008); Coagulation factor X (F10, P00742); Prothrombin (F2, P00734); Fibrinogen alpha chain (FGA, P02671); Fibrinogen beta chain (FGB, P02675); Fibrinogen gamma chain (FGG, P02679)

Compounds and other labels in the diagram:
Ardeparin; Calcium; Inhibition

Description:
Ardeparin is a low molecular weight heparin anticoagulant, also known as Normiflo, used to prevent postoperative venous thrombosis. It is created from heparin extracted from porcine intestinal mucosa that has gone through peroxide degradation. Ardeparin acts on antithrombin III, which leads to the inactivation of factor Xa and thrombin inhibiting thrombosis. It is administered subcutaneously and travels to its target in the bloodstream. Some signs of overdose may include excessive bleeding and bruising. Due to its anticoagulant nature herbs and supplements with similar activity should be avoided such as ginseng, ginkgo, ginger and garlic.

References:
PMID 9031445, PMID 10836911, PMID 6688357, PMID 2990550, PMID 14702039, PMID 6298709, PMID 6572945, PMID 8476848, PMID 1902434, PMID 3768336, PMID 15489334